Type: chemical
Organism: Homo sapiens

Targets:
- [this chemical] up-regulates the activity of GPR17 by chemical activation. PMID 31160049

Regulator: 3-(2-Carboxyethyl)-4,6-dichloro-1H-indole-2-carboxylic acid
Identifier: CID:446916